Malleicyprols, virulence factors encoded by conserved locus in BP group pathogens
Pathogenic bacteria remodel central metabolic enzyme to build a cyclopropanol warhead. Felix Trottmann, et al. Nat Chem. 2022;14(8):884-890. PMC9359912, F1

a, Gene cluster coding for malleicyprol biosynthesis. KARI, ketol-acid reductoisomerase b, Structures of malleicyprols 2 and 3 and their degradation product 1, and selected steps in the biosynthesis of the C5 building block. See Extended Data Fig. . for detailed biosynthetic pathway. c, Ring-opening of cyclopropanols mediated by single-electron oxidation.
